hypothiocyanous acid (Homo sapiens): relations recorded in Recon X
These relations were computed from reaction records, so a cited paper may support only one of the underlying steps.

hypothiocyanous acid is produced from hydrogen peroxide [PMID 265188, 348097, 352945, 396883, 3349029, 8120219 and 19 more]; thiocyanate [PMID 265188, 348097, 352945, 396883, 3349029, 8120219 and 19 more].
hypothiocyanous acid is used to produce hydrogen peroxide [PMID 9665099, 11013238]; thiocyanate [PMID 9665099, 11013238].